cg3352 regulon
Corynebacterium glutamicum ATCC 13032, CoryneRegNet 7

Activated targets (13):
Operon starting at cg3353
  - benK2 (cg3353): site tttccagatagcggaat, experimental + predicted, PMID 23354754
  - cg3354: predicted
Operon starting at cg0640
  - cg0638: predicted
  - betB (cg0637): predicted
  - cg0639: predicted
  - fdxB (cg0640): predicted
Operon starting at cg0645
  - fabG2 (cg0641): predicted
  - cg0642: predicted
  - cg0644: predicted
  - cytP (cg0645): site attccactgagtggaat, predicted
Operon starting at cg3351
  - hpaG (cg3350): experimental, PMID 16000747, 23354754
  - nagI (cg3351): site attccacatagcggaat and tttcctgaggggaat, experimental, PMID 16000747, 23354754
  - cg3349: experimental, PMID 16000747, 23354754

Repressed targets (1):
- cg3352: site attctggtgcgtgtgat, experimental, PMID 23354754
